SynGO synapse annotation of Rab4b
GO-CAM causal activity model. Organism: Rattus norvegicus.
Rationale: Rab4B was detected by mass spectrometry on highly purified synaptic vesicles. This was further validated using anti-Rab4 antibody by immunoblotting and by staining of GFP-Rab4B with synaptophysin in transiently transfected hippocampal neurons. The presence of Rab4B in synaptic vesicles was separately identified in another study (Takamori et al., 2006; PMID 17110340) by mass spectrometry.. Experimental description: Legend to Figure 2 "Enrichment profiles of Rab GTPases on purified SVs isolated from rat brain homogenates, determined by quantitative immunoblotting." 20/2/2017 Pim: Species of Rab4B OE construct used in Fig.3 is not stated in the M&M. Table 1 and Fig.2 are sufficient to claim the selected term, however, and species is set to Rat.

Annotated activities:
1. activity of Rab4b [PMID 20926670]
   occurs in: synaptic vesicle membrane (part of cerebral hemisphere) [PMID 20926670]
2. activity of Rab4b [PMID 20926670]
   occurs in: synaptic vesicle membrane (part of hippocampal formation) [PMID 20926670]

Gene products: Rab4b